EC 3.6.4.13: RNA helicase (BRENDA) (part 3 of 13)
Reaction: a nucleoside triphosphate + H2O = a nucleoside diphosphate + phosphate

Substrates and products (continued):
- purified CshA exhibits typical RNA helicase activities, as exemplified by RNA-dependent ATPase activity and unwinding of the DNA-RNA duplex. Unlabeled duplex DNA oligonucleotide is used as helicase substrate, molecular dynamics, overview. Recombinant N-terminal His-tagged CshA (gene SA1885, N315 genome) binds to 375-nt sarA mRNA; Staphylococcus aureus, Staphylococcus aureus N315 [Kim 2016]
- substrate determinants for unwinding activity of the DExH/D-Box protein RNA helicase A, overview. RHA translocates efficiently along the 3' overhang of RNA, but not DNA, with a requirement of covalent continuity. Ribose-phosphate backbone lesions on both strands of the nucleic acids, especially on the 3' overhang of the loading strand, affect RHA unwinding significantly. RHA requires RNA on the 3' overhang which directly or indirectly connects with the duplex region to mediate productive unwinding; Homo sapiens [Xie 2018]
- substrate specificity, bifunctional enzyme, NS3 is an RNA-stimulated nucleoside triphosphatase NTPase/RNA helicase and a 5'-RNA triphosphatase RTPase, overview, the full-length NS3 with or without NS2B cofactor domain exhibits a catalytically more efficient RNA helicase activity than the N-terminally-truncated NS3 helicase domain, suggesting that the protease domain enhances RNA helicase activity; Dengue virus type 2 [Yon 2005]
- the C-terminal region of NS3 forms the RNA helicase domain, an ATP-driven molecular motor; Dengue virus [Lescar 2008]
- the enzyme DDX21 binds to the RNA binding domain of viral NS1 protein, specifically to a region comprised of amino acids R37, R38, K41 and R44; Homo sapiens [Chen 2014]
- the enzyme is unable to unwind duplex DNA; Vaccinia virus [Shuman S. 1993]
- the helicase activity of wild-type DbpA and the extended DbpA is investigated by measuring the unwinding of the 5'-32P labeled 9-mer annealed to the unlabeled 32-mer RNA, 32-mer RNA-DNA or the RNA-PEG chimera. DbpA performs RNA structural isomerizations in the ribosome. The only requirement for a double-helix to serve as a DbpA substrate is for the double-helix to be positioned within the catalytic core's grasp. The RecA-like domains of the DEAD-box proteins, which form their catalytic core, attack one strand of the RNA double-helix and bend it. The bending process forces the release of the complementary RNA strand. The ATP-binding to the RecA-like domains provides the energy for the single-stranded RNA bending, while the ATP hydrolysis causes the release of the second strand of the double-helix from the catalytic core and the regeneration of the enzymes. The extension of the interdomain linker region has no effect on the ability of DbpA to perform its helicase function. Thus, the physical connection of DbpA RNA binding domain to the catalytic core is unimportant for the helicase activity of DbpA, suggesting the DbpA protein is a region-specific enzyme, which would unwind any double-helix substrate near hairpin 92; Escherichia coli [Moore 2017]
- the helicase domain of Dengue virus NS3 protein, i.e. DENV NS3H, contains RNA-stimulated nucleoside triphosphatase, NTPase, ATPase/helicase, and RNA 5'-triphosphatase, RTPase, activities that are essential for viral RNA replication and capping. A 5'-tailed RNA is a better RTPase substrate than an RNA containing no 5'-dangling nucleotide; Dengue virus, Dengue virus PL046 [Wang 2009a]
- the mature NS3 protein comprises 5 domains: the N-terminal 2 domains form the serine protease along with the NS4A cofactor, and the C-terminal 3 domains form the helicase. The helicase portion of NS3 can be separated form the protease portion by cleaving a linker. Since the protease portion is more hydrophobic, removing it allows the NS3 helicase fragment to be expressed as a more soluble protein at higher levels in Escherichia coli. The fragment of NS3 possessing helicase activity is referred to as HCV helicase; Hepacivirus C [Frick 2007]
- the multifunctional enzyme shows RNA-dependent NTPase and helicase activities, no activity with ADP and AMP; Hepacivirus C [Kyono 2003]
- the purified recombinant ChlR1 protein is a DNA-dependent ATPase and unwinds partial duplex DNA substrates with a preferred 5' to 3' directionality, triplex DNA is the preferred DNA substrate for ChlR1, analysis of diverse DNA substrates, overview; Homo sapiens [Guo 2015]
- the two isoforms of UPF differ in their RNA-binding and catalytic activities, the flexible loop in domain 1B affects the catalytic activity of UPF1 isozymes; Homo sapiens [Gowravaram 2018]
- wild-type and mutant enzymes in vitro RNA binding and unwinding or in the cell during HIV-1 production during RNA helicase A-RNA interaction and RNA helicase A-stimulated viral RNA processes, overview. Ability of wild-type and mutant RHAs to stimulate the accumulation of HIV-1 mRNAs; Homo sapiens [Xing 2014]
- 2',3'-dideoxy-ATP + H2O -> 2',3'-dideoxy-ADP + phosphate (53% of the phosphohydrolase activity with ATP); West Nile virus [Despins 2010]
- 2',3'-dideoxy-GTP + H2O -> 2',3'-dideoxy-GDP + phosphate (28% of the phosphohydrolase activity with ATP); West Nile virus [Despins 2010]
- 2'-deoxy-ATP + H2O -> 2'-deoxy-ADP + phosphate (62% of the phosphohydrolase activity with ATP); West Nile virus [Despins 2010]
- 2'-deoxy-GTP + H2O -> 2'-deoxy-GDP + phosphate (39% of the phosphohydrolase activity with ATP); West Nile virus [Despins 2010]
- 2'-deoxy-L-GTP + H2O -> 2'-deoxy-L-GDP + phosphate (11% of the phosphohydrolase activity with ATP); West Nile virus [Despins 2010]
- 2'-fluoro-2'-deoxy-ATP + H2O -> 2'-fluoro-2'-deoxy-ADP + phosphate (63% of the phosphohydrolase activity with ATP); West Nile virus [Despins 2010]
- 2'-fluoro-2'-deoxy-GTP + H2O -> 2'-fluoro-2'-deoxy-GDP + phosphate (22% of the phosphohydrolase activity with ATP); West Nile virus [Despins 2010]
- 2'-O-methyl-GTP + H2O -> 2'-O-methyl-GDP + phosphate (24% of the phosphohydrolase activity with ATP); West Nile virus [Despins 2010]
- 2-amino-ATP + H2O -> 2-amino-ADP + phosphate (103% of the phosphohydrolase activity with ATP); West Nile virus [Despins 2010]
- 2-hydroxy-ATP + H2O -> 2-hydroxy-ADP + phosphate (40% of the phosphohydrolase activity with ATP); West Nile virus [Despins 2010]
- 3'-deoxy-ATP + H2O -> 3'-deoxy-ADP + phosphate (60% of the phosphohydrolase activity with ATP); West Nile virus [Despins 2010]
- 3'-deoxy-GTP + H2O -> 3'-deoxy-GDP + phosphate (12% of the phosphohydrolase activity with ATP); West Nile virus [Despins 2010]
- 3'-O-methyl-GTP + H2O -> 3'-O-methyl-GDP + phosphate (35% of the phosphohydrolase activity with ATP); West Nile virus [Despins 2010]
- 6-methyl-thio-GTP + H2O -> 6-methyl-thio-GDP + phosphate (40% of the phosphohydrolase activity with ATP); West Nile virus [Despins 2010]
- 6-methyl-thio-ITP + H2O -> 6-methyl-thio-IDP + phosphate (16% of the phosphohydrolase activity with ATP); West Nile virus [Despins 2010]
- 6-thio-GTP + H2O -> 6-thio-GDP + phosphate (93% of the phosphohydrolase activity with ATP); West Nile virus [Despins 2010]
- 7-methyl-GTP + H2O -> 7-methyl-GDP + phosphate (14% of the phosphohydrolase activity with ATP); West Nile virus [Despins 2010]
- 8-bromo-ATP + H2O -> 8-bromo-ADP + phosphate (124% of the phosphohydrolase activity with ATP); West Nile virus [Despins 2010]
- 8-bromo-GTP + H2O -> 8-bromo-GDP + phosphate (19% of the phosphohydrolase activity with ATP); West Nile virus [Despins 2010]
- 8-iodo-GTP + H2O -> 8-iodo-GDP + phosphate (54% of the phosphohydrolase activity with ATP); West Nile virus [Despins 2010]
- ara-ATP + H2O -> ara-ADP + phosphate (18% of the phosphohydrolase activity with ATP); West Nile virus [Despins 2010]
- ATP + H2O -> ADP + phosphate; Homo sapiens, Thermus thermophilus, Rattus norvegicus, Mus musculus, Dengue virus, Escherichia coli, Vaccinia virus, Classical swine fever virus, Classical swine fever virus CSFV, Hepacivirus C, Human immunodeficiency virus 1, Saccharomyces cerevisiae, Neurospora crassa, Yellow fever virus, Japanese encephalitis virus, Murray Valley encephalitis virus, Kunjin virus [Rodamilans 2007, Rudolph 2009, Abdelhaleem 2005, Luo 2008, Gutti 2008, Talavera 2005, Henn 2008, Gross 1998, Välineva 2006, Wen 2009, Hartjen 2009, Beran 2009, Collins 2009, Schuetz 2010, Bolinger 2010, Booy 2012, Leitao 2015]
- ATP + H2O -> ADP + phosphate (ATP and dATP are the preferred nucleotide substrates. In the presence of ATP or dATP Mtr4p unwinds the duplex region of a partial duplex RNA substrate in the 3' to 5' direction. Mtr4p displays a marked preference for binding to poly(A) RNA relative to an oligoribonucleotide of the same length and a random sequence); Saccharomyces cerevisiae [Bernstein 2008]
- ATP + H2O -> ADP + phosphate (ATPase activity, ATP binding mode, the ATP binding site is housed between these two subdomains. In the ATP binding pocket, a Mg ion is coordinated in a octahedral manner by the beta- and gamma-phosphate oxygen atoms from ATP, two equatorial water molecules and oxygen atoms from residues Glu285 in motif II, and Thr200 in motif I, overview); Dengue virus [Lescar 2008]
- ATP + H2O -> ADP + phosphate (NS3 C-terminal domain catalyzes ATP hydrolysis in the presence of MgCl2 or MnCl2. MgCl2 is more effective than MnCl2 at inducing ATPase activity at concentrations ranging from 0.1 mM to 5 mM. ATP hydrolysis is required for the unwinding activity of DENV NS3H); Dengue virus, Dengue virus PL046 [Wang 2009a]
- ATP + H2O -> ADP + phosphate (NTPase activity); Dengue virus type 2 [Yon 2005]
- ATP + H2O -> ADP + phosphate (RNA helicase A utilizes all hydrolyzable NTPs without preference. RNA helicase A unwinds dsRNA only in a 3' to 5' direction. The enzyme can only translocate on RNA possessing 3 single-stranded regions); Homo sapiens [Lee 1992]
- ATP + H2O -> ADP + phosphate (RNA-dependent ATPase, helicase activity); Homo sapiens [Noble 2007]
- ATP + H2O -> ADP + phosphate (cooperative binding of ATP and RNA leads to a compact helicase structure); Bacillus subtilis [Theissen 2008]
- ATP + H2O -> ADP + phosphate (eIF4A may interact directly with double-stranded RNA, and recognition of helicase substrates occurs via chemical and/or structural features of the duplex. The initial rate and amplitude of duplex unwinding by eIF4A is dependent on the overall stability, rather than the length or sequence, of the duplex substrate. eIF4A helicase activity is minimally dependent on the length of the single-stranded region adjacent to the double-stranded region of the substrate. Interestingly, eIF4A is able to unwind blunt-ended duplexes. eIF4A helicase activity is also affected by substitution of 2'-OH (RNA) groups with 2'-H (DNA) or 2'-methoxyethyl groups); Oryctolagus cuniculus [Rogers 2001]
- ATP + H2O -> ADP + phosphate (either ATP or dATP is required for the unwinding activity); Brugia malayi [Singh 2009]
- ATP + H2O -> ADP + phosphate (either ATP or dATP is required for the unwinding activity, VrRH1 catalyzes unwinding of a double-stranded RNA); Vigna radiata var. radiata [Li 2001]
- ATP + H2O -> ADP + phosphate (enzyme ChlR1 fails to unwind the triplex substrate in the absence of ATP or in the presence of ADP or ATPgammaS); Homo sapiens [Guo 2015]
- ATP + H2O -> ADP + phosphate (genome structure, crystals and three-dimensional structure determined, structure of NTP-binding region, conserved residues within the NTP-binding pocket, ATPase and RNA helicase activities determined); Japanese encephalitis virus [Yamashita 2008]
- ATP + H2O -> ADP + phosphate (helicase activity requires the substrates possessing a 3' un-base-paired region on the RNA template strand. The NS3h helicase activity is proportional to increasing lengths of the 3' un-base-paired regions up to 16 nucleotides of the RNA substrates. CSFV NS3 helicase activity requires a longer 3'-end single-stranded overhang for efficient duplex unwinding and the directionality of NS3 helicase unwinding is 3' to 5' with respect to the template strand); Classical swine fever virus [Wen 2009]
- ATP + H2O -> ADP + phosphate (importance of the beta-phosphate for nucleotide binding); Homo sapiens [Felisberto-Rodrigues 2019]
- ATP + H2O -> ADP + phosphate (peptide inhibitors derived from amino acid sequence of motif VI analyzed, binding of the inhibitory peptides does not interfere with the NTPase activity); Hepacivirus C [Borowski 2008]
- ATP + H2O -> ADP + phosphate (preferred substrate for NTPase activity); Hepacivirus C [Kyono 2003]
- ATP + H2O -> ADP + phosphate (promotes RNA unwinding. The enzyme also catalyzes strand annealing. The balance between unwinding and annealing activities of DED1 depends on the RNA substrate. ADP also modulates the balance between RNA unwinding and strand annealing); Saccharomyces cerevisiae [Yang 2005]
- ATP + H2O -> ADP + phosphate (recombinant EhDEAD1 protein presents ATPase activity and is able to bind and unwind RNA in an ATPase-dependent manner); Entamoeba histolytica [Lopez-Camarillo 2008]
- ATP + H2O -> ADP + phosphate (recombinant protein of C-terminal portion of NS3 protein, ATPase catalytic properties but no RNA helicase activities); West Nile virus, West Nile virus WNV [Feito 2008]
- ATP + H2O -> ADP + phosphate (the 3' to 5' helicase activity of DbpA can use a 3' single-stranded loading site on either strand of the substrate helix); Escherichia coli [Diges 2005]
- ATP + H2O -> ADP + phosphate (the ATP hydrolysis activity of the extended and wild-type DbpA are measured by the pyruvate kinase/lactate dehydrogenase coupled assay. The peptide extension is not effecting the formation of the proper ATP pocket); Escherichia coli [Moore 2017]
- ATP + H2O -> ADP + phosphate (the N-terminal part of the TGBp1 NTPase/helicase domain comprising conserved motifs I, Ia and II is sufficient for ATP hydrolysis, RNA binding and homologous proteinĀprotein interactions); potato virus X, Poa semilatent virus [Leshchiner 2006]
- ATP + H2O -> ADP + phosphate (the Q motif regulates ATP binding and hydrolysis, the affinity of the protein for RNA substrates and the helicase activity. At least three different protein conformations that are associated with free, ADP-bound and ATP-bound forms of the protein); Saccharomyces cerevisiae [Cordin 2004]
- ATP + H2O -> ADP + phosphate (the amino acids Arg185, Arg202 and Asn417 are critical for phosphohydrolysis); West Nile virus [Despins 2010]
- ATP + H2O -> ADP + phosphate (the enzyme displaces partial duplex RNA exclusively in a 5' to 3' direction. This reaction is supported by ATP and dATP at relatively high concentrations. The enzyme displays only ATPase and dATPase activity. RNA helicase catalyzes the unwinding of duplex RNA and RNA*DNA hybrids provided that single-stranded RNA is available for the helicase to bind); Homo sapiens [Flores-Rozas 1993]
- ATP + H2O -> ADP + phosphate (the enzyme has both RNA and DNA duplex-unwinding activities with 5'-to-3' polarity); Human coronavirus 229E [Ivanov 2004]
- ATP + H2O -> ADP + phosphate (the protein binds RNA and DNA in a sequence specific manner. ATP hydrolysis is stimulated by some nucleic acid polymers much better than it is stimulated by others. The range is quite dramatic. Poly(G) RNA does not stimulate at any measurable level, and poly(U) RNA (or DNA) stimulates best (up to 50 fold). HCV helicase unwinds a DNA duplex more efficiently than an RNA duplex. ATP binds HCV helicase between two RecA-like domains, causing a conformational change that leads to a decrease in the affinity of the protein for nucleic acids. One strand of RNA binds in a second cleft formed perpendicular to the ATP-binding cleft and its binding leads to stimulation of ATP hydrolysis. RNA and/or ATP binding likely causes rotation of domain 2 of the enzyme relative to domains 1 and 3, and somehow this conformational change allows the protein to move like a motor); Hepacivirus C [Frick 2007]
- ATP + H2O -> ADP + phosphate (unwinding activity specific for single-strand paired RNA, does not unwind dsRNAs); Thermococcus kodakarensis [Shimada 2009]
- ATP + H2O -> ADP + phosphate (unwinding of dsRNA); Hepacivirus C [Tani 2010]
- ATP + H2O -> ADP + phosphate (unwinds RNA in a discontinuous manner, pausing after long apparent steps of unwinding. It is proposed that the large kinetic step size of NS3 unwinding reflects a delayed, periodic release of the separated RNA product strand from a secondary binding site that is located in the NTPase domain (domain II) of NS3); Hepacivirus C [Serebrov 2009]
- ATP + H2O -> ADP + phosphate (unwinds duplex RNA exclusively in a 3' to 5' direction with respect to the strand to which the enzyme is bound and along which it is presumed to translocate. NTP hydrolysis by RNA bound NPH-II1 drives processive translocation of the protein in a 3 to 5 direction along the RNA strand); Vaccinia virus [Shuman S. 1993]
- ATP + H2O -> ADP + phosphate (wild-type and mutant, NTPase activity analyzed, functional binding of RNA analyzed); Dengue virus, Dengue virus PL046 [Wang 2009a]
- CTP + H2O -> CDP + phosphate; Homo sapiens [Schuetz 2010]
- CTP + H2O -> CDP + phosphate (NTPase activity); Hepacivirus C [Kyono 2003]
- CTP + H2O -> CDP + phosphate (helicase activity is about 85% of the activity with ATP); Classical swine fever virus [Wen 2009]
- dATP + H2O -> dADP + phosphate (ATP and dATP are the preferred nucleotide substrates. In the presence of ATP or dATP Mtr4p unwinds the duplex region of a partial duplex RNA substrate in the 3' to 5' direction. Mtr4p displays a marked preference for binding to poly(A) RNA relative to an oligoribonucleotide of the same length and a random sequence); Saccharomyces cerevisiae [Bernstein 2008]
- dATP + H2O -> dADP + phosphate (either ATP or dATP is required for the unwinding activity); Brugia malayi [Singh 2009]
- dATP + H2O -> dADP + phosphate (either ATP or dATP is required for the unwinding activity, VrRH1 catalyzes unwinding of a double-stranded RNA); Vigna radiata var. radiata [Li 2001]
- dATP + H2O -> dADP + phosphate (helicase activity is about 10% of the activity with ATP); Classical swine fever virus [Wen 2009]
- dATP + H2O -> dADP + phosphate (the enzyme displaces partial duplex RNA exclusively in a 5' to 3' direction. This reaction is supported by ATP and dATP at relatively high concentrations. The enzyme displays only ATPase and dATPase activity. RNA helicase catalyzes the unwinding of duplex RNA and RNA*DNA hybrids provided that single-stranded RNA is available for the helicase to bind); Homo sapiens [Flores-Rozas 1993]
- dCTP + H2O -> dCDP + phosphate (helicase activity is about 25% of the activity with ATP); Classical swine fever virus [Wen 2009]
- dGTP + H2O -> dGDP + phosphate (helicase activity is about 10% of the activity with ATP); Classical swine fever virus [Wen 2009]
- dTTP + H2O -> dTDP + phosphate (helicase activity is about 55% of the activity with ATP); Classical swine fever virus [Wen 2009]
- GTP + H2O -> GDP + phosphate; Homo sapiens [Schuetz 2010]
- GTP + H2O -> GDP + phosphate (49% of the phosphohydrolase activity with ATP); West Nile virus [Despins 2010]
- GTP + H2O -> GDP + phosphate (NTPase activity); Hepacivirus C [Kyono 2003]
- GTP + H2O -> GDP + phosphate (helicase activity is about 55% of the activity with ATP); Classical swine fever virus [Wen 2009]
- ITP + H2O -> IDP + phosphate (49% of the phosphohydrolase activity with ATP); West Nile virus [Despins 2010]
- N1-methyl-ATP + H2O -> N1-methyl-ADP + phosphate (66% of the phosphohydrolase activity with ATP); West Nile virus [Despins 2010]
- N1-methyl-GTP + H2O -> N1-methyl-GDP + phosphate (49% of the phosphohydrolase activity with ATP); West Nile virus [Despins 2010]
- N6-methyl-ATP + H2O -> N6-methyl-ADP + phosphate (43% of the phosphohydrolase activity with ATP); West Nile virus [Despins 2010]
- O6-methyl-GTP + H2O -> O6-methyl-GDP + phosphate (17% of the phosphohydrolase activity with ATP); West Nile virus [Despins 2010]
- ribavirin triphosphate + H2O -> ribavirin diphosphate + phosphate (36% of the phosphohydrolase activity with ATP); West Nile virus [Despins 2010]
- RNA + H2O -> ? (NS3 helicase domain helicase activity is dependent on the presence of NTP and divalent cations, with a preference for ATP and Mn2+, and requires a substrates possessing a 3' un-base-paired region on the RNA template strand. The helicase activity is proportional to increasing lengths of the 3' un-base-paired regions up to 16 nucleotides of theRNA substrates, overview); Classical swine fever virus, Classical swine fever virus CSFV [Wen 2009]
- RNA + H2O -> ? (RNA helicase actiivty); Dengue virus [Lescar 2008]
- RNA + H2O -> ? (RNA unwinding activity, substrate is a 154mer of 23S rRNA generated by T7 polymerase from in vitro transcription); Bacillus subtilis [Theissen 2008]
- RNA + H2O -> ? (helicase/unwinding activity, ATP hydrolysis is required for the unwinding activity of DENV NS3H); Dengue virus [Wang 2009a]
- RNA + H2O -> ? (unwinding helicase activity, NS3 is ahighly basic protein with multiple RNA binding sites); Hepacivirus C [Beran 2009]
- UTP + H2O -> UDP + phosphate; Homo sapiens [Schuetz 2010]
- UTP + H2O -> UDP + phosphate (NTPase activity); Hepacivirus C [Kyono 2003]
- UTP + H2O -> UDP + phosphate (helicase activity is about 55% of the activity with ATP); Classical swine fever virus [Wen 2009]
- XTP + H2O -> XDP + phosphate (40% of the phosphohydrolase activity with ATP); West Nile virus [Despins 2010]

References:
[Kyono 2003] Kyono, K.; Miyashiro, M.; Taguchi, I. Characterization of ATPase activity of a hepatitis C virus NS3 helicase domain, and analysis involving mercuric reagents (2003), J. Biochem., 134, 505-511.
[Yon 2005] Yon, C.; Teramoto, T.; Mueller, N.; Phelan, J.; Ganesh, V.K.; Murthy, K.H.; Padmanabhan, R. Modulation of the nucleoside triphosphatase/RNA helicase and 5'-RNA triphosphatase activities of Dengue virus type 2 nonstructural protein 3 (NS3) by interaction with NS5, the RNA-dependent RNA polymerase (2005), J. Biol. Chem., 280, 27412-27419.
[Ivanov 2004] Ivanov, K.A.; Ziebuhr, J. Human coronavirus 229E nonstructural protein 13: characterization of duplex-unwinding, nucleoside triphosphatase, and RNA 5-triphosphatase activities (2004), J. Virol., 78, 7833-7838.
[Yamashita 2008] Yamashita, T.; Unno, H.; Mori, Y.; Tani, H.; Moriishi, K.; Takamizawa, A.; Agoh, M.; Tsukihara, T.; Matsuura, Y. Crystal structure of the catalytic domain of Japanese encephalitis virus NS3 helicase/nucleoside triphosphatase at a resolution of 1.8 A (2008), Virology, 373, 426-436.
[Rodamilans 2007] Rodamilans, B.; Montoya, G. Expression, purification, crystallization and preliminary X-ray diffraction analysis of the DDX3 RNA helicase domain (2007), Acta Crystallogr. Sect. F, 63, 283-286.
[Rudolph 2009] Rudolph, M.G.; Wittmann, J.G.; Klostermeier, D. Crystallization and preliminary characterization of the Thermus thermophilus RNA helicase Hera C-terminal domain (2009), Acta Crystallogr. Sect. F, 65, 248-252.
[Diges 2005] Diges, C.M.; Uhlenbeck, O.C. Escherichia coli DbpA is a 3' -> 5' RNA helicase (2005), Biochemistry, 31; 44, 7903-7911.
[Yang 2005] Yang, Q.; Jankowsky, E. ATP- and ADP-dependent modulation of RNA unwinding and strand annealing activities by the DEAD-box protein DED1 (2005), Biochemistry, 44, 13591-13601.
[Abdelhaleem 2005] Abdelhaleem, M. RNA helicases: regulators of differentiation (2005), Clin. Biochem., 38, 499-503.
[Frick 2007] Frick, D.N. The hepatitis C virus NS3 protein: a model RNA helicase and potential drug target (2007), Curr. Issues Mol. Biol., 9, 1-20.
[Cordin 2004] Cordin, O.; Tanner, N.K.; Doere, M.; Linder, P.; Banroques, J. The newly discovered Q motif of DEAD-box RNA helicases regulates RNA-binding and helicase activity (2004), EMBO J., 23, 2478-2487.
[Luo 2008] Luo, D.; Xu, T.; Watson, R.P.; Scherer-Becker, D.; Sampath, A.; Jahnke, W.; Yeong, S.S.; Wang, C.H.; Lim, S.P.; Strongin, A.; Vasudevan, S.G.; Lescar, J. Insights into RNA unwinding and ATP hydrolysis by the flavivirus NS3 protein (2008), EMBO J., 27, 3209-3219.
[Lopez-Camarillo 2008] Lopez-Camarillo, C.; de la Luz Garcํa-Hernandez, M.; Marchat, L.A.; Luna-Arias, J.P.; Hernandez de la Cruz, O.; Mendoza, L.; Orozco, E. Entamoeba histolytica EhDEAD1 is a conserved DEAD-box RNA helicase with ATPase and ATP-dependent RNA unwinding activities (2008), Gene, 15, 19-31.
[Lee 1992] Lee, C.G.; Hurwitz, J. A new RNA helicase isolated from HeLa cells that catalytically translocates in the 3' to 5' direction. (1992), J. Biol. Chem., 267, 4398-4407.
[Shuman S. 1993] Shuman S. Vaccinia virus RNA helicase. Directionality and substrate specificity (1993), J. Biol. Chem., 268, 11798-11802.
[Flores-Rozas 1993] Flores-Rozas, H.; Hurwitz, J. Characterization of a new RNA helicase from nuclear extracts of HeLa cells which translocates in the 5' to 3' direction. (1993), J. Biol. Chem., 268, 21372-21383.
[Rogers 2001] Rogers, G.W.Jr.; Lima, W.F.; Merrick, W.C. Further characterization of the helicase activity of eIF4A. Substrate specificity (2001), J. Biol. Chem., 276, 12598-12608.
[Gutti 2008] Gutti, R.K.; Tsai-Morris, C.H.; Dufau, M.L. Gonadotropin-regulated testicular helicase (DDX25), an essential regulator of spermatogenesis, prevents testicular germ cell apoptosis (2008), J. Biol. Chem., 283, 17055-17064.
[Bernstein 2008] Bernstein, J.; Patterson, D.N.; Wilson, G.M.; Toth, E.A. Characterization of the essential activities of Saccharomyces cerevisiae Mtr4p, a 3'->5' helicase partner of the nuclear exosome (2008), J. Biol. Chem., 283, 4930-4942.
[Serebrov 2009] Serebrov, V.; Beran, R.K.; Pyle, A.M. Establishing a mechanistic basis for the large kinetic steps of the NS3 helicase. (2009), J. Biol. Chem., 284, 2512-2521.
[Leshchiner 2006] Leshchiner, A.D.; Solovyev, A.G.; Morozov, S.Y.; Kalinina, N.O. A minimal region in the NTPase/helicase domain of the TGBp1 plant virus movement protein is responsible for ATPase activity and cooperative RNA binding (2006), J. Gen. Virol., 87, 3087-3095.
[Talavera 2005] Talavera, M.A.; Matthews, E.E.; Eliason, W.K.; Sagi, I.; Wang, J.; Henn, A.; De La Cruz, E.M. Hydrodynamic characterization of the DEAD-box RNA helicase DbpA (2005), J. Mol. Biol., 355, 697-707.
[Henn 2008] Henn, A.; Cao, W.; Hackney, D.D.; De La Cruz, E.M. The ATPase cycle mechanism of the DEAD-box rRNA helicase, DbpA (2008), J. Mol. Biol., 377, 193-205.
[Gross 1998] Gross, C.H.; Shuman, S. The nucleoside triphosphatase and helicase activities of vaccinia virus NPH-II are essential for virus replication (1998), J. Virol., 72, 4729-4736.
[Välineva 2006] Välineva, T.; Yang, J.; Silvennoinen, O. Characterization of RNA helicase A as component of STAT6-dependent enhanceosome (2006), Nucleic Acids Res., 34, 3938-3946.
[Singh 2009] Singh, M.; Srivastava, K.K.; Bhattacharya, S.M. Molecular cloning and characterization of a novel immunoreactive ATPase/RNA helicase in human filarial parasite Brugia malayi (2009), Parasitol. Res., 104, 753-761.
[Li 2001] Li, S.C.; Chung, M.C.; Chen, C.S. Cloning and characterization of a DEAD box RNA helicase from the viable seedlings of aged mung bean (2001), Plant Mol. Biol., 47, 761-770.
[Noble 2007] Noble, C.G.; Song, H. MLN51 stimulates the RNA-helicase activity of eIF4AIII (2007), PLoS One, 21, e303.
[Wen 2009] Wen, G.; Xue, J.; Shen, Y.; Zhang, C.; Pan, Z. Characterization of classical swine fever virus (CSFV) nonstructural protein 3 (NS3) helicase activity and its modulation by CSFV RNA-dependent RNA polymerase (2009), Virus Res., 141, 63-70.
[Lescar 2008] Lescar, J.; Luo, D.; Xu, T.; Sampath, A.; Lim, S.P.; Canard, B.; Vasudevan, S.G. Towards the design of antiviral inhibitors against flaviviruses: the case for the multifunctional NS3 protein from Dengue virus as a target (2008), Antiviral Res., 80, 94-101.
[Borowski 2008] Borowski, P.; Heising, M.V.; Miranda, I.B.; Liao, C.L.; Choe, J.; Baier, A. Viral NS3 helicase activity is inhibited by peptides reproducing the Arg-rich conserved motif of the enzyme (motif VI) (2008), Biochem. Pharmacol., 76, 28-38.
[Hartjen 2009] Hartjen, P.; Medom, B.K.; Reinholz, M.; Borowski, P.; Baier, A. Regulation of the biochemical function of motif VI of HCV NTPase/helicase by the conserved Phe-loop (2009), Biochimie, 91, 252-260.
[Wang 2009a] Wang, C.C.; Huang, Z.S.; Chiang, P.L.; Chen, C.T.; Wu, H.N. Analysis of the nucleoside triphosphatase, RNA triphosphatase, and unwinding activities of the helicase domain of dengue virus NS3 protein (2009), FEBS Lett., 583, 691-696.
[Beran 2009] Beran, R.K.; Lindenbach, B.D.; Pyle, A.M. The NS4A protein of hepatitis C virus promotes RNA-coupled ATP hydrolysis by the NS3 helicase (2009), J. Virol., 83, 3268-3275.
[Theissen 2008] Theissen, B.; Karow, A.R.; Koehler, J.; Gubaev, A.; Klostermeier, D. Cooperative binding of ATP and RNA induces a closed conformation in a DEAD box RNA helicase (2008), Proc. Natl. Acad. Sci. USA, 105, 548-553.
[Feito 2008] Feito, M.J.; Gomez-Gutierrez, J.; Ayora, S.; Alonso, J.C.; Peterson, D.; Gavilanes, F. Insights into the oligomerization state-helicase activity relationship of West Nile virus NS3 NTPase/helicase (2008), Virus Res., 135, 166-174.
[Shimada 2009] Shimada, Y.; Fukuda, W.; Akada, Y.; Ishida, M.; Nakayama, J.; Imanaka, T.; Fujiwara, S. Property of cold inducible DEAD-box RNA helicase in hyperthermophilic archaea (2009), Biochem. Biophys. Res. Commun., 389, 622-627.
[Tani 2010] Tani, H.; Fujita, O.; Furuta, A.; Matsuda, Y.; Miyata, R.; Akimitsu, N.; Tanaka, J.; Tsuneda, S.; Sekiguchi, Y.; Noda, N. Real-time monitoring of RNA helicase activity using fluorescence resonance energy transfer in vitro (2010), Biochem. Biophys. Res. Commun., 393, 131-136.
[Collins 2009] Collins, R.; Karlberg, T.; Lehtioe, L.; Schuetz, P.; van den Berg, S.; Dahlgren, L.G.; Hammarstroem, M.; Weigelt, J.; Schueler, H. The DEXD/H-box RNA helicase DDX19 is regulated by an alpha-helical switch (2009), J. Biol. Chem., 284, 10296-10300.
[Schuetz 2010] Schuetz, P.; Wahlberg, E.; Karlberg, T.; Hammarstroem, M.; Collins, R.; Flores, A.; Schueler, H. Crystal structure of human RNA helicase A (DHX9): structural basis for unselective nucleotide base binding in a DEAD-box variant protein (2010), J. Mol. Biol., 400, 768-782.
[Bolinger 2010] Bolinger, C.; Sharma, A.; Singh, D.; Yu, L.; Boris-Lawrie, K. RNA helicase A modulates translation of HIV-1 and infectivity of progeny virions (2010), Nucleic Acids Res., 38, 1686-1696.
[Despins 2010] Despins, S.; Issur, M.; Bougie, I.; Bisaillon, M. Deciphering the molecular basis for nucleotide selection by the West Nile virus RNA helicase (2010), Nucleic Acids Res., 38, 5493-5506.
[Booy 2012] Booy, E.P.; Meier, M.; Okun, N.; Novakowski, S.K.; Xiong, S.; Stetefeld, J.; McKenna, S.A. The RNA helicase RHAU (DHX36) unwinds a G4-quadruplex in human telomerase RNA and promotes the formation of the P1 helix template boundary (2012), Nucleic Acids Res., 40, 4110-4124.
[Xing 2014] Xing, L.; Niu, M.; Zhao, X.; Kleiman, L. Different activities of the conserved lysine residues in the double-stranded RNA binding domains of RNA helicase A in vitro and in the cell (2014), Biochim. Biophys. Acta, 1840, 2234-2243.
[Chen 2014] Chen, G.; Liu, C.H.; Zhou, L.; Krug, R.M. Cellular DDX21 RNA helicase inhibits influenza A virus replication but is counteracted by the viral NS1 protein (2014), Cell Host Microbe, 15, 484-493.
[Leitao 2015] Leitao, A.L.; Costa, M.C.; Enguita, F.J. Unzippers, resolvers and sensors: a structural and functional biochemistry tale of RNA helicases (2015), Int. J. Mol. Sci., 16, 2269-2293.
[Guo 2015] Guo, M.; Hundseth, K.; Ding, H.; Vidhyasagar, V.; Inoue, A.; Nguyen, C.H.; Zain, R.; Lee, J.S.; Wu, Y. A distinct triplex DNA unwinding activity of ChlR1 helicase (2015), J. Biol. Chem., 290, 5174-5189.
[Felisberto-Rodrigues 2019] Felisberto-Rodrigues, C.; Thomas, J.C.; McAndrew, C.; Le Bihan, Y.V.; Burke, R.; Workman, P.; van Montfort, R.L.M. Structural and functional characterisation of human RNA helicase DHX8 provides insights into the mechanism of RNA-stimulated ADP release (2019), Biochem. J., 476, 2521-2543 .
[Xie 2018] Xie, Q.; Liu, J.; Shan, Y.; Wang, S.; Liu, F. Substrate determinants for unwinding activity of the DExH/D-Box protein RNA helicase A (2018), Biochemistry, 57, 6662-6668 .
[Moore 2017] Moore, A.F.; Gentry, R.C.; Koculi, E. DbpA is a region-specific RNA helicase (2017), Biopolymers, 107, e23001 .
[Kim 2016] Kim, S.; Corvaglia, A.R.; Leo, S.; Cheung, A.; Francois, P. Characterization of RNA helicase CshA and its role in protecting mRNAs and small RNAs of Staphylococcus aureus strain Newman (2016), Infect. Immun., 84, 833-844 .
[Gowravaram 2018] Gowravaram, M.; Bonneau, F.; Kanaan, J.; Maciej, V.D.; Fiorini, F.; Raj, S.; Croquette, V.; Le Hir, H.; Chakrabarti, S. A conserved structural element in the RNA helicase UPF1 regulates its catalytic activity in an isoform-specific manner (2018), Nucleic Acids Res., 46, 2648-2659 .